SEC26 (SGD:S000002646)
GO-CAM causal activity model. Organism: Saccharomyces cerevisiae S288C.

Annotated activities:
- SEC26 has no recorded molecular function [GO_REF:0000015]
- SEC26 acts in endoplasmic reticulum to Golgi vesicle-mediated transport [PMID 7929113]
- SEC26 acts in intracellular mRNA localization (has end location mitochondrion; input OXA1) [PMID 27068463]
Other statements:
- SEC26 (part of COPI vesicle coat) [PMID 21435344]